# FlrR - Lactobacillaceae

Organism: Lactobacillaceae
Source: RegPrecise 3
Regulator type: Transcription factor
Regulation mode: repressor
Genomes: Lactobacillus plantarum WCFS1 (2 genes); Lactobacillus sakei subsp. sakei 23K (2 genes); Lactobacillus brevis ATCC 367 (2 genes)
Most common sites: TGTTACACTTGTAACG, CGTTACAAGTGTAACA, TGTTACAAGTGTAACG, CGTTACACTTGTAACA, CGTTTCACTTGTAACG, CGTTACAAGTGAAACG

Regulated gene orthologs, most conserved first:
- flrR (Predicted drug resistance transcriptional regulator, TetR family): 3 of 3 genomes (lp_3097, LSA1054, LVIS_0215)
- flr (putative NADPH-dependent flavonoid reductase): 3 of 3 genomes (lp_3098, LSA1053, LVIS_0216)

Biological process: Drug resistance
Regulator family: TetR
